4-(4-(3-hydroxyphenyl)-3-(4-methylphenyl)-6-oxo-1H,4H,5H,6H-pyrrolo(3,4-c)pyrazol-5-yl)benzoic acid
Mus musculus, Comparative Toxicogenomics Database, MeSH C583126

4-(4-(3-hydroxyphenyl)-3-(4-methylphenyl)-6-oxo-1H,4H,5H,6H-pyrrolo(3,4-c)pyrazol-5-yl)benzoic acid results in increased expression of protein:
- Gfap (PMID 30465881)

4-(4-(3-hydroxyphenyl)-3-(4-methylphenyl)-6-oxo-1H,4H,5H,6H-pyrrolo(3,4-c)pyrazol-5-yl)benzoic acid results in decreased expression of protein:
- Tubb3 (PMID 30465881)

Interactions in context:
- [IL1B protein co-treated with 4-(4-(3-hydroxyphenyl)-3-(4-methylphenyl)-6-oxo-1H,4H,5H,6H-pyrrolo(3,4-c)pyrazol-5-yl)benzoic acid] results in increased expression of GFAP protein (PMID 30465881)
- 4-(4-(3-hydroxyphenyl)-3-(4-methylphenyl)-6-oxo-1H,4H,5H,6H-pyrrolo(3,4-c)pyrazol-5-yl)benzoic acid inhibits the reaction [O-1602 compound inhibits the reaction [IL1B protein results in decreased expression of TUBB3 protein]] (PMID 30465881)
- 4-(4-(3-hydroxyphenyl)-3-(4-methylphenyl)-6-oxo-1H,4H,5H,6H-pyrrolo(3,4-c)pyrazol-5-yl)benzoic acid inhibits the reaction [O-1602 compound results in increased expression of TUBB3 protein] (PMID 30465881)

Effects on cell and tissue processes:
- 4-(4-(3-hydroxyphenyl)-3-(4-methylphenyl)-6-oxo-1H,4H,5H,6H-pyrrolo(3,4-c)pyrazol-5-yl)benzoic acid promotes the reaction [Dronabinol results in decreased behavioral response to pain], in Body Regions (PMID 31877572)
- 4-(4-(3-hydroxyphenyl)-3-(4-methylphenyl)-6-oxo-1H,4H,5H,6H-pyrrolo(3,4-c)pyrazol-5-yl)benzoic acid promotes the reaction [Dronabinol results in increased heat dissipation], in Body Regions (PMID 31877572)
